FUT8 (Homo sapiens): relations recorded in Comparative Toxicogenomics Database
Gene-to-gene relations here were derived automatically, often by joining two papers through a shared chemical. They need not mean that one gene acts on the other.

FUT8 has its expression controlled by INS [PMID 28628672]; NOG [PMID 27188386].
FUT8 is affected by (-)-epigallocatechin 3-gallate [PMID 22079256]; 17beta-estradiol [PMID 22574217]; 2,3,7,8-tetrachlorodibenzodioxine [PMID 17555868]; 3-isobutyl-1-methyl-7H-xanthine [PMID 28628672]; 4,4'-sulfonyldiphenol [PMID 28628672]; Arsenic [PMID 25304211]; GDP [PMID 12770769]; GTP [PMID 12770769]; N(alpha)-methyl-L-tryptophan [PMID 31054353]; Phenylglyoxal [PMID 12770769]; afimoxifene [PMID 21233418]; all-trans-retinoic acid [PMID 21934132, 33167477]; aristolochic acid A [PMID 33212167]; benzo[a]pyrene [PMID 20064835, 20106945, 21632981, 22228805, 22316170, 26238291 and 2 more]; benzo[a]pyrene diol epoxide I [PMID 20382639, 26238291]; bisphenol A [PMID 25047013, 25181051, 28628672, 31601247]; bisphenol F [PMID 28628672]; caffeine [PMID 35688186]; calcitriol [PMID 26485663]; cisplatin [PMID 19561079, 21858171]; cobalt dichloride [PMID 19320972]; copper(II) sulfate [PMID 19549813]; cyclosporin A [PMID 25562108]; dexamethasone [PMID 28628672]; dibenzo[a,l]pyrene [PMID 31255691].
FUT8 is affected by diethyl pyrocarbonate [PMID 12770769]; dorsomorphin [PMID 27188386]; doxorubicin [PMID 29803840]; estrogen [PMID 21233418]; fucose [PMID 12770769]; fulvestrant [PMID 31601247]; guanosine 5'-monophosphate [PMID 12770769]; indometacin [PMID 28628672]; iodomethane [PMID 12770769]; isotretinoin [PMID 20436886]; menadione [PMID 20044591]; methyl methanesulfonate [PMID 23649840]; methylmercury chloride [PMID 28001369]; nickel dichloride [PMID 17312168]; p-chloromercuribenzoic acid [PMID 12770769, 26272509, 27188386]; phenylmercury acetate [PMID 26272509, 27188386]; piroxicam [PMID 21858171]; potassium chromate [PMID 22079256]; pyridoxal 5'-phosphate [PMID 12770769]; quercetin [PMID 21632981]; trichostatin A [PMID 26272509, 27188386]; uranium atom [PMID 15672453]; valproic acid [PMID 25979313]; zoledronic acid [PMID 24714768].